Reaction: Sulfoquinovosyldiacylglycerol (1-(9Z)-octadecenoyl,2-hexadecanoyl, 18:1(9Z)/16:0) (MNXM146234) [side 1] = Sulfoquinovosyldiacylglycerol (1-(9Z)-octadecenoyl,2-hexadecanoyl, 18:1(9Z)/16:0) (MNXM146234) [side 2]
Mass and charge balanced. Transport between compartments.
Compounds:
- Sulfoquinovosyldiacylglycerol (1-(9Z)-octadecenoyl,2-hexadecanoyl, 18:1(9Z)/16:0) (MNXM146234; biggM:sqdg1819Z160)

The same reaction in each source database:
- BiGG: Sulfoquinovosyldiacylglycerol (1-(9Z)-octadecenoyl,2-hexadecanoyl, 18:1(9Z)/16:0) [cytosol] = Sulfoquinovosyldiacylglycerol (1-(9Z)-octadecenoyl,2-hexadecanoyl, 18:1(9Z)/16:0) [chloroplast]
- ModelSEED: Sulfoquinovosyldiacylglycerol (1-(9Z)-octadecenoyl,2-hexadecanoyl, 18:1(9Z)/16:0) [outside] = Sulfoquinovosyldiacylglycerol (1-(9Z)-octadecenoyl,2-hexadecanoyl, 18:1(9Z)/16:0) [inside]

Names: Sulfolipid transport (18:1(9Z)/16:0); sulfolipid transport (18:1(9Z)/16:0); R_SQDG1819Z160th

Source identifiers: BiGG SQDG1819Z160th, ModelSEED rxn34408
MetaNetX MNXR104517
